Pathway figure: Global gene expression profile and non-canonical transcriptome networks in human breast cancer cell lines
Paper: Abrogation of p53 function leads to metastatic transcriptome networks that typify tumor progression in human breast cancer xenografts. ANTONINO B. D'ASSORO, et al. Int J Oncol. ;37(5):1167-1176. PMC4312700, F4
Automatic matches of the figure's words to Homo sapiens gene names (unchecked): MAPK9, MAPK10, MAPK3, MAPK12, MAPK1, MAPK11, MAPK14, MAPK13, MAPK8

Caption: Global gene expression profile and non-canonical transcriptome networks in human breast cancer cell lines. (A) Heat map representing the unsupervised cluster analysis of global gene expression in MCF-7 (), MCF-7DNP53 (), and vMCF-7DNp53 1GX () cells. The genes were selected based on 2-fold change cut-off. Data set used for hierarchical clustering were normalized by standardizing the expression level of each gene and each sample to mean = 0 and variance = 1. The diagram shows consistent changes between two separate analyses. (B) Venn diagram showing gene expression comparison between MCF-7, vMCF-7DNp53 and vMCF-7DNp53 1GX cells. (C and D) Non-canonical transcriptome network maps identified in the comparison between vMCF-7DNp53 and vMCF-7DNp53 1GX cells. Ingenuity Pathways Analysis program identifed major functional gene networks with important implications for breast cancer progression showing key nodal genes involved in tumor self-renewal (SOX), chemoresistance and metastases (p38MAPK signaling pathway) were overexpressed in vMCF-7DNp53 1GX cells compared to the vMCF-7DNp53 parental cells.
